# yybP-ykoY regulon

Organism: Burkholderia sp. 383
Source: RegPrecise 3
Regulator type: RNA regulatory element
Size: 2 genes in 2 operons
Method: comparative genomics reconstruction; positions are relative to the first gene's start codon

Regulated operons:
Operon COG0530
  Element: CCTTCGTCTTTGGGG... at -248 (score 54.3)
  COG0530 (Bcep18194_B2770): Inner membrane protein YrbG, predicted calcium/sodium:proton antiporter
Operon COG2119
  Element: TTCGCCGCTCATTGG... at -133 (score 45.5)
  COG2119 (Bcep18194_A4128): Probable transmembrane protein

Regulator family: RF00080
Regulog: yybP-ykoY - Burkholderia
